MNXR170722: reaction in the MetaNetX namespace

Reaction: 2-(9Z-octadecenoyl)-sn-glycero-3-phosphocholine (MNXM1364346) + (9Z)-octadecenoate (MNXM1364393) + H(+) (MNXM1) = 1,2-di-(9Z-octadecenoyl)-sn-glycero-3-phosphocholine (MNXM1364449) + H2O (WATER)
Mass and charge balanced.
Compounds:
- 2-(9Z-octadecenoyl)-sn-glycero-3-phosphocholine (MNXM1364346; chebi:76071), C26H52NO7P, charge 0, SMILES CCCCCCCC/C=C\CCCCCCCC(=O)O[C@H](CO)COP(=O)([O-])OCC[N+](C)(C)C
- (9Z)-octadecenoate (MNXM1364393; chebi:30823), C18H33O2, charge -1, SMILES CCCCCCCC/C=C\CCCCCCCC(=O)[O-]
- H(+) (MNXM1; mnx:PROTON), H, charge 1, SMILES [H+]
- 1,2-di-(9Z-octadecenoyl)-sn-glycero-3-phosphocholine (MNXM1364449; chebi:74669), C44H84NO8P, charge 0, SMILES CCCCCCCC/C=C\CCCCCCCC(=O)OC[C@H](COP(=O)([O-])OCC[N+](C)(C)C)OC(=O)CCCCCCC/C=C\CCCCCCCC
- H2O (WATER; mnx:WATER), H2O, charge 0, SMILES [H]O[H]

The same reaction in each source database:
- Rhea 56448: 1,2-di-(9Z-octadecenoyl)-sn-glycero-3-phosphocholine + H2O = 2-(9Z-octadecenoyl)-sn-glycero-3-phosphocholine + (9Z)-octadecenoate + H(+)
